Biosynthetic pathway and semisynthetic procedure of the new compounds 1–3
Unusual Inner-Salt Guaiazulene Alkaloids and bis-Sesquiterpene from the South China Sea Gorgonian Muriceides collaris. Pinglin Li, et al. Sci Rep. 2017;7:7697. PMC5550455, F4

Biosynthetic pathway and semisynthetic procedure of the new compounds 1–3. (A) Proposed Biosynthetic Pathway for Compounds 1–3. (B) Semisynthetic procedure of muriceidine A (1).
